Reaction: a 4-hydroxyacid (MNXM731512) = gamma-butyrolactone (MNXM8632) + H2O (WATER)
Not balanced or not checked.
Compounds:
- a 4-hydroxyacid (MNXM731512; metacycM:CPD-8575), C4H6O3*, charge -1, SMILES [*]C(O)CCC(=O)[O-]
- gamma-butyrolactone (MNXM8632; chebi:42639), C4H6O2, charge 0, SMILES O=C1CCCO1
- H2O (WATER; mnx:WATER), H2O, charge 0, SMILES [H]O[H]

The same reaction in each source database:
- ModelSEED: H2O + CPD-8574 = 2 H+ + CPD-8575

Names: 1,4-lactone hydroxyacylhydrolase; 1,4-lactonase; 14-LACTONASE-RXN.c; gamma-lactonase
EC numbers: 3.1.1.25 (1,4-lactonase)
Source identifiers: ModelSEED rxn17380
MetaNetX MNXR173991
